Organism: Homo sapiens

Regulation collected from pathway and interaction resources:
- MYC (Myc proto-oncogene protein) activates (majority of sources) or inhibits [this gene product] [TransmiR; PMID 17943719, 19066217, 20008931, 20643754, 20878079]
- E2F1 (Transcription factor E2F1) induces transcription of [this gene product] [TransmiR; PMID 17135249, 19034270, 19066217]
- CCND1 (G1/S-specific cyclin-D1) induces transcription of [this gene product] [TransmiR; PMID 18695042, 28090171]
- MYCN (N-myc proto-oncogene protein) induces transcription of [this gene product] [TransmiR; PMID 17943719, 19351822]
- AR (Androgen receptor) induces transcription of [this gene product] [TransmiR; PMID 27501757]
- BMPR1A (Bone morphogenetic protein receptor type-1A) induces transcription of [this gene product] [TransmiR; PMID 24068957]
- CEBPB (CCAAT/enhancer-binding protein beta) represses transcription of [this gene product] [TransmiR; PMID 26868909]
- E2F2 (Transcription factor E2F2) induces transcription of [this gene product] [TransmiR; PMID 17135249]
- E2F3 (Transcription factor E2F3) induces transcription of [this gene product] [TransmiR; PMID 17135249]
- ELK1 (ETS domain-containing protein Elk-1) induces transcription of [this gene product] [TransmiR; PMID 26472816]
- ESR1 (Estrogen receptor) induces transcription of [this gene product] [TransmiR; PMID 19706389]
- HES1 (Transcription factor HES-1) induces transcription of [this gene product] [TransmiR; PMID 23998804]
- MAPK14 (Mitogen-activated protein kinase 14) regulates transcription of [this gene product] [TransmiR; PMID 22828869]
- MAX (Protein max) represses transcription of [this gene product] [TransmiR; PMID 21806958]
- MNT (Max-binding protein MNT) represses transcription of [this gene product] [TransmiR; PMID 21806958]
- MXI1 (Max-interacting protein 1) represses transcription of [this gene product] [TransmiR; PMID 21806958]
- NANOG (Homeobox protein NANOG) induces transcription of [this gene product] [TransmiR; PMID 25392304]
- NFKB1 (Nuclear factor NF-kappa-B p105 subunit) represses transcription of [this gene product] [TransmiR; PMID 22286762]
- NKX2-5 (Homeobox protein Nkx-2.5) induces transcription of [this gene product] [TransmiR; PMID 19148830]
- PIM1 (Serine/threonine-protein kinase pim-1) induces transcription of [this gene product] [TransmiR; PMID 23749113]
- RELA (Transcription factor p65) induces transcription of [this gene product] [TransmiR; PMID 20144951]
- RUNX1 (Runt-related transcription factor 1) represses transcription of [this gene product] [TransmiR; PMID 17589498]
- SMAD3 (SMAD family member 3) induces transcription of [this gene product] [TransmiR; PMID 24378993]
- SP1 (Transcription factor Sp1) regulates transcription of [this gene product] [TransmiR; PMID 21806958]
- SPI1 (Transcription factor PU.1) represses transcription of [this gene product] [TransmiR; PMID 21897363]
- SREBF2 (Sterol regulatory element-binding protein 2) induces transcription of [this gene product] [TransmiR; PMID 25550451]
- STAT3 (Signal transducer and activator of transcription 3) induces transcription of [this gene product] [TransmiR; PMID 19390056]
- STAT5A (Signal transducer and activator of transcription 5A) induces transcription of [this gene product] [TransmiR; PMID 22389215]
- TAF15 (TATA-binding protein-associated factor 2N) regulates transcription of [this gene product] [TransmiR; PMID 23128393]
- TFAP2A (Transcription factor AP-2-alpha) induces transcription of [this gene product] [TransmiR; PMID 24068957]
- TLX1 (T-cell leukemia homeobox protein 1) induces transcription of [this gene product] [TransmiR; PMID 19148830]
- TLX3 (T-cell leukemia homeobox protein 3) induces transcription of [this gene product] [TransmiR; PMID 19148830]
- TNF (Tumor necrosis factor) induces transcription of [this gene product] [TransmiR; PMID 19949084]
- TP53 (Cellular tumor antigen p53) represses transcription of [this gene product] [TransmiR; PMID 19696742]

Target: hsa-miR-17-3p;hsa-miR-17*
Identifier: MIMAT0000071